CNTF (Homo sapiens): relations recorded in Comparative Toxicogenomics Database
This database curates links between chemicals and genes. Its gene-to-gene pairs are inferred by rule, often only because both genes are linked to the same chemical, so the cited papers may not show a direct effect.

CNTF changes the state of JAK1; JAK2; MAPK1; MAPK3; STAT1; STAT3.
CNTF controls expression of PRKCD [PMID 17017122]; TH [PMID 17017122].
CNTF has its expression controlled by RHEB.
CNTF is affected by 1-(5-Isoquinolinesulfonyl)-2-Methylpiperazine [PMID 11882386]; 2,6-dichloroindophenol [PMID 19635391]; CGP 52608 [PMID 28238834]; Delta(9)-tetrahydrocannabinol [PMID 16597638]; L-ascorbic acid [PMID 16896058]; N(alpha)-methyl-L-tryptophan [PMID 31054353]; N-acetyl-L-cysteine [PMID 16896058, 26138014]; Thioctic Acid [PMID 19635391]; cadmium atom [PMID 16843830]; cadmium dichloride [PMID 16843830, 19635391, 26138014]; cisplatin; copper(II) sulfate [PMID 16896058]; dimethyl sulfoxide [PMID 24834073]; dinitrogen oxide [PMID 15748169]; folic acid [PMID 16898872]; glutathione [PMID 16896058]; hydrogen peroxide [PMID 15748169, 19635391]; mercury dichloride [PMID 16896058, 19635391]; methylmercury compound [PMID 23845766]; nitrofurantoin [PMID 15748169]; phenylarsine oxide [PMID 11882386]; rotenone [PMID 15748169, 19635391]; testosterone undecanoate [PMID 19074003]; trichostatin A [PMID 28542535]; zinc sulfate [PMID 16896058].
CNTF is in a complex with RORA.